Reaction: pyruvate (MNXM23) + dihydroxyacetone phosphate (MNXM77) = dihydroxyacetone (MNXM460) + phosphoenolpyruvate (MNXM73)
Mass and charge balanced.
Compounds:
- pyruvate (MNXM23; chebi:15361), C3H3O3, charge -1, SMILES CC(=O)C(=O)[O-]
- dihydroxyacetone phosphate (MNXM77; chebi:57642), C3H5O6P, charge -2, SMILES O=C(CO)COP(=O)([O-])[O-]
- dihydroxyacetone (MNXM460; chebi:16016), C3H6O3, charge 0, SMILES O=C(CO)CO
- phosphoenolpyruvate (MNXM73; chebi:58702), C3H2O6P, charge -3, SMILES C=C(OP(=O)([O-])[O-])C(=O)[O-]

The same reaction in each source database:
- BiGG: Dihydroxyacetone phosphate + Pyruvate = Dihydroxyacetone + Phosphoenolpyruvate
- KEGG: Phosphoenolpyruvate + Glycerone <=> Pyruvate + Glycerone phosphate
- MetaCyc: phosphoenolpyruvate + dihydroxyacetone => pyruvate + glycerone phosphate
- Rhea: dihydroxyacetone + phosphoenolpyruvate = dihydroxyacetone phosphate + pyruvate
- SABIO-RK: Phosphoenolpyruvate + Dihydroxyacetone = Glycerone phosphate + Pyruvate
- ModelSEED: Phosphoenolpyruvate + Glycerone = Pyruvate + Glycerone-phosphate
- VMH: Phosphoenolpyruvate + glycerone => Pyruvate + Dihydroxyacetone phosphate

Names: Dihydroxyacetone phosphotransferase; phosphoenolpyruvate:glycerone phosphotransferase; Phosphoenolpyruvate:glycerone phosphotransferase; R01012; phosphoenolpyruvate-glycerone phosphotransferase; phosphoenolpyruvate--glycerone phosphotransferase
EC numbers: 2.7.1.121 (phosphoenolpyruvate--glycerone phosphotransferase)
Source identifiers: BiGG DHAPT, KEGG R01012, MetaCyc 2.7.1.121-RXN, Rhea 18381, SABIO-RK 1304, ModelSEED rxn00745, VMH DHAPT
MetaNetX MNXR97364
